D-ribose degradation in Aeromonas salmonicida (strain A449)

Class: Carbohydrate metabolism

Sub-pathway: D-ribose 5-phosphate from beta-D-ribopyranose
Step 1 of 2: D-ribose pyranase, gene rbsD (ASA_1971), UniProt A4SMC0, EC 5.4.99.62
  beta-D-ribopyranose = beta-D-ribofuranose [RHEA:25432]
  Location: Cytoplasm
  Function: Catalyzes the interconversion of beta-pyran and beta-furan forms of D-ribose.
  Evidence for the pathway: by sequence model
